Pathway figure: MAPK signaling pathways in mammalian cells: The MAPK signaling pathways are mediated by highly conserved MAPKs, which are activated sequentially
Paper: Mitogen-Activated Protein Kinases (MAPKs) and Enteric Bacterial Pathogens: A Complex Interplay. Ipsita Nandi, et al. Int J Mol Sci. 2023 Aug;24(15). PMC10419152, F1
Possible Homo sapiens genes, matched automatically to the figure's text: TLR1, TLR5, TLR4, TLR6, TLR2, RHOA, TRAF2, TRAF3, TRAF6, MYD88, SRC, CDC42, MOS, TAB2

Caption: MAPK signaling pathways in mammalian cells: The MAPK signaling pathways are mediated by highly conserved MAPKs, which are activated sequentially. The figure depicts four canonical pathways organized in four tiers (A–D). Two non-canonical (Erk3/4 and Erk7/8) pathways are not shown. Extracellular signals, such as growth factors, cytokines, mitogens, and stress (e.g., UV, starvation, etc.), can stimulate the pathways by affecting plasma membrane receptors (not illustrated). Upon stimulation, the receptors transmit the signal to cytoplasmic proteins, termed ‘activators’ (e.g., the small GTP binding proteins belonging to the Rho and Ras families). These ‘activators’ then stimulate the downstream MAP kinase kinase kinases (MAPKKK), which then activate by phosphorylating (P) specific serine/threonine or tyrosine residues present in the activation loop of the downstream MAP kinase kinases (MAPKK), which then further activate the downstream MAP kinases (MAPK) by phosphorylating identical residues in their activation loop. It is worth pointing out that these pathways are interconnected. For instance, Tpl2 can signal the Erk1/2 and Erk5/BMK1 pathways. In addition, there are MAPK signaling pathways whose final targets are not nuclear, such as the myosin light chain kinase (MLCK) functioning downstream of Ras/MEK/Erk. Such pathways are not indicated in the figure, although they are affected by bacterial effectors, as in the case of Salmonella SteC. The activated MAPKs translocate into the nucleus, activating various transcriptional programs, which alter the gene expression, leading to diverse cellular responses, including cell growth, proliferation, differentiation, survival, apoptosis, and innate immune responses, such as proinflammatory responses against invading microbial pathogens. The activation of the MAPK and NF-ĸB signaling pathways by bacterial pathogen-associated molecular patterns (PAMPs) mediates the activation of the Toll-like receptors (TLR)/myeloid differentiation primary response 88 (Myd88)/TRIF (Toll/interleukin-1 receptor) signaling pathway is depicted (E). This pathway typically promotes the activation of transcriptional programs leading to proinflammatory responses. Ras—Rat sarcoma; RhoA—Ras homolog family member A; TRAF2/3/6—TNF receptor-associated factors 2/3/6; Cdc42—Cell division control protein 42; Rac1—Ras-related C3 botulinum toxin substrate 1; Src—Sarcoma; Raf—Rapidly Accelerated Fibrosarcoma; Mos—Moloney murine sarcoma virus; Tpl2—Tumor progression locus 2; MLK1/2/3/4—Mixed lineage kinase 1/2/3/4; MEKK1/2/3/4—MEK kinase 1/2/3/4; ASK1—Apoptosis signal-regulating kinase-1; TAO1/2—Thousand and one amino acid 1/2; DLK—Dual leucine zipper-bearing kinase; TAK1— transforming growth factor (TGF)—β-activating kinase-1; ZAK—Sterile alpha motif and leucine zipper containing kinase AZK; MEK1/2/5—MAPK and Erk kinase 1/2/5; MKK3/4/6/7—MAP kinase kinase 3/4/6/7; Erk1/2—Extracellular signal-regulated kinase 1/2; JNK—c-Jun N-terminal kinase; Erk5/BMK1—Extracellular signal-regulated kinase-5/ Big mitogen-activated protein kinase-1, PAMP—Pathogen-associated molecular patterns; TLR—Toll-like receptors; MyD88—Myeloid differentiation primary response protein 88; IRAK—Interleukin-1 receptor-associated kinase; TAB2/3—TGF-β activated kinase 1 (TAK1) binding protein 2/3; IKKα/β – Ikappa α and β kinases; NF-kB – Nuclear factor kappa-light-chain-enhancer of activated B cells
